Possible Homo sapiens genes, matched automatically to the figure's text: FUZ, RAC1, TIAM1

Caption: In normal condition, Fuz promoter is methylated. In polyQ, Aβ1–42, Tau and α‐synuclein models, Fuz promoter is hypomethylated, and this results in transcriptional upregulation of Fuz. The accumulation of Fuz protein in turn stimulates the downstream Dvl/Rac1 GTPase/MAPK/caspase signalling pathway and induces neuronal cell death.
Paper: Planar cell polarity gene Fuz triggers apoptosis in neurodegenerative disease models. Zhefan Stephen Chen, et al. EMBO Rep. 2018 Sep;19(9):e45409. PMC6123661, F8
Pathway figure: Planar cell polarity gene Fuz triggers apoptosis in neurodegenerative disease models
